Type: protein
Organism: Homo sapiens

Curated causal relations that act on it:
- COLGALT1 (Procollagen galactosyltransferase 1) up-regulates the activity of [this protein] by glycosylation.
  Evidence (PMID 19075007; in vitro): Recombinant GLT25D1 and GLT25D2 enzymes showed a strong galactosyltransferase activity toward various types of collagen and toward the serum mannose-binding lectin MBL, which contains a collagen domain. Amino acid analysis of the products of GLT25D1 and GLT25D2 reactions confirmed the transfer of galactose to hydroxylysine residues.
- COLGALT2 (Procollagen galactosyltransferase 2) up-regulates the activity of [this protein] by glycosylation.
  Evidence (PMID 19075007; in vitro): Recombinant GLT25D1 and GLT25D2 enzymes showed a strong galactosyltransferase activity toward various types of collagen and toward the serum mannose-binding lectin MBL, which contains a collagen domain. Amino acid analysis of the products of GLT25D1 and GLT25D2 reactions confirmed the transfer of galactose to hydroxylysine residues.
- MMP1 (Interstitial collagenase) destabilizes [this protein] by cleavage at Gly774 (IGPPGPAgQPGDKGE).
  Evidence (PMID 17318226; in vitro): In vitro, MMP1 initiates degradation of native fibrillar collagens, crucial components of vertebrate extracellular matrix (ECM), by cleaving the peptide bond between Gly775–Ile776 or Gly775–Lys776 in native type I, II or III collagen molecules3,4.

Regulated entity: COL3A1
Identifier: P02461
Protein name: Collagen alpha-1(III) chain